# Plk1 (polo like kinase 1)

Organism: Mus musculus
Source: PhosphoSitePlus kinase-substrate dataset
Notation: residue and position, then seven residues on each side, with modifiable residues in lower case

Substrates (20):
- Sgo1 (shugoshin 1): T146 QQIAVEEtDCPYQTT (in vivo, human kinase); S73 LALENEKsKVREAQD (in vivo, human kinase)
- Vim (vimentin): S83 GVRLLQDsVdFsLAD in Filament_head (in vivo and in vitro, human kinase); S459 GQVINEtsQHHDDLE (in vitro, human kinase)
- Tpt1 (tumor protein, translationally-controlled 1): S64 PEGEGTEsTVVTGVD in TCTP (in vitro); S46 TEGAIDDsLIGGNAs in TCTP (in vitro); S64 PEGEGTEsTVVTGVD in TCTP (in vivo, human kinase); S46 TEGAIDDsLIGGNAs in TCTP (in vivo, human kinase)
- Sugt1 (SGT1, suppressor of G2 allele of SKP1 (S. cerevisiae)): S302 VKRAMNKsFMESGGT in SGS (in vivo and in vitro, human kinase)
- Ccdc141 (coiled-coil domain containing 141): T91 LLREADRtAEANKAQ (in vivo, human kinase)
- Hsf1 (heat shock factor 1): S415 SALLDLFsPSVTMPD in Vert_HS_TF (in vivo and in vitro)
- Spag9 (sperm associated antigen 9): T351 SGYKGSStPTKGIEN (in vitro, human kinase)
- Celsr1 (cadherin, EGF LAG seven-pass G-type receptor 1): S2741 KKLQLDDsATTRATL (in vivo); S2752 RATLLtRsLNCNNTY (in vivo); T2750 TTRATLLtRsLNCNN (in vivo); S2741 KKLQLDDsATTRATL (in vitro, human kinase); S2752 RATLLtRsLNCNNTY (in vitro, human kinase); T2750 TTRATLLtRsLNCNN (in vitro, human kinase)
- Axin1 (axin 1): S157 LDsNGIVsRQtKPAT in RGS (in vivo and in vitro, human kinase)
- Irs2 (insulin receptor substrate 2): S1098 TsGLKRLsLMDQVSG (in vivo and in vitro); S556 GRPYRRVsGDGAQDL (in vivo and in vitro)
- Ripk3 (receptor-interacting serine-threonine kinase 3): S369 ERQAQDTsVGPAtPA (in vivo)
- Fbxo5 (F-box protein 5): S124 ASRLYEDsGYSsFTQ (in vitro, human kinase); S128 YEDsGYSsFTQSDRD (in vitro, human kinase)
- Mdm2 (MDM2 proto-oncogene): S258 SLDsEDYsLSDEGHE (in vitro, human kinase)
- Cdk5rap2 (CDK5 regulatory subunit associated protein 2): S608 KALQEQLsEIRSREE (in vivo)
- Gli1 (GLI-Kruppel family member GLI1): S481 GGSTEDLsSLDEGPC (in vivo and in vitro, human kinase)
- Dzip1 (DAZ interacting protein 1): S210 QRRHTEDsHLEYNTK (in vitro, human kinase)
- Nefl (neurofilament, light polypeptide): S473 EAKDEPPsEGEAEEE (in vitro, human kinase)
- Ctnnb1 (catenin beta 1): S60 EEEDVDTsQVLYEWE (in vivo and in vitro, human kinase)
- Kif23 (kinesin family member 23): S905 GSRKRRsstLAPAQP (in vitro, human kinase); S904 TGSRKRRsstLAPAQ (in vitro, human kinase)
- Nkx2-1 (NK2 homeobox 1): S23 ILSPLEEsYKKVGME (in vivo and in vitro, human kinase)
